Formyl Peptide Receptors in Neurological Diseases via Regulating Inflammation
The Role of Formyl Peptide Receptors in Neurological Diseases via Regulating Inflammation. Jiahui Zhu, et al. Front Cell Neurosci. 2021;15:753832. PMC8510628, F1

Schematic diagram illustrating inflammatory signaling pathways of FPRs. (A) Intracellular transduction signaling pathway of FPRs. The activation of FPRs originates from sensing and binding PAMPs and DAMPs, results in the dissociation of the Gα from the Gβγ subunit. The latter activates PLCβ, resulting in release of calcium from intracellular stores then activate PKCs. Another pathway triggered by the βγ subunit is that PI3Kγ activate PKCs and Akt. Furthermore, α subunit activates GTPases of the Ras superfamily, which further contribute to activation of the MAPK pathways, p38, and ERK1/2. (B) Dual pro-inflammatory and pro-resolving effects of FPRs signaling. Endogenous SAA and bacterial original fMLF bind to FPRs, mediate pro-inflammatory actions, such as chemotaxis, superoxide anion production, calcium mobilization, macrophage phagocytosis, and degranulation. On the other hand, FPRs pro-resolving agonists include AnxA1, LXA4, and RvD1. This process prevents producing TNFα, IL-1β, IL-6, ROS, bradykinin and inhibit neutrophil migration. Furthermore, the pro-resolving procedure deactivates tyrosine kinase receptors, leading to downstream signaling event that promote cell differentiation and proliferation, as well as enhancing cellular migration and survival. Gα, G-protein α; Gβγ, G-protein βγ.

Automatic matches of the figure's words to Homo sapiens gene names (unchecked): SRC, ANXA1, IL1B
Automatic matches of the figure's words to Mus musculus gene names (unchecked): Saa, Tip3, Src, Anxa1, ras
